Pathway: (R)-pantothenate biosynthesis
Organism: Anaeromyxobacter sp. (strain K)

Class: Cofactor biosynthesis

Sub-pathway: (R)-pantoate from 3-methyl-2-oxobutanoate
Step 1 of 2: 3-methyl-2-oxobutanoate hydroxymethyltransferase, gene panB (AnaeK_3740), UniProt B4UDZ3, EC 2.1.2.11
  (6R)-5,10-methylene-5,6,7,8-tetrahydrofolate + 3-methyl-2-oxobutanoate + H2O = 2-dehydropantoate + (6S)-5,6,7,8-tetrahydrofolate [RHEA:11824]
  Cofactors: Mg(2+)
  Location: Cytoplasm
  Evidence for the pathway: by sequence model

Sub-pathway: beta-alanine from L-aspartate
Step 1 of 1: Aspartate 1-decarboxylase, gene panD (AnaeK_4167), UniProt B4UHC8, EC 4.1.1.11
  L-aspartate + H(+) = beta-alanine + CO2 [RHEA:19497]
  Cofactors: pyruvate
  Location: Cytoplasm
  Function: Catalyzes the pyruvoyl-dependent decarboxylation of aspartate to produce beta-alanine.
  Evidence for the pathway: by sequence model
